Pathway: biotin biosynthesis
Organism: Mycobacteroides abscessus (strain ATCC 19977 / DSM 44196 / CCUG 20993 / CIP 104536 / JCM 13569 / NCTC 13031 / TMC 1543 / L948) (Mycobacterium abscessus)

Class: Cofactor biosynthesis

Sub-pathway: biotin from 7,8-diaminononanoate
Step 1 of 2: ATP-dependent dethiobiotin synthetase BioD, gene bioD (MAB_2686c), UniProt B1MBZ5, EC 6.3.3.3
  (7R,8S)-7,8-diammoniononanoate + CO2 + ATP = (4R,5S)-dethiobiotin + ADP + phosphate + 3 H(+) [RHEA:15805]
  Cofactors: Mg(2+)
  Location: Cytoplasm
  Evidence for the pathway: by sequence model
Step 2 of 2: Biotin synthase, gene bioB (MAB_2684c), UniProt B1MBZ3, EC 2.8.1.6
  (4R,5S)-dethiobiotin + (sulfur carrier)-SH + 2 reduced [2Fe-2S]-[ferredoxin] + 2 S-adenosyl-L-methionine = (sulfur carrier)-H + biotin + 2 5'-deoxyadenosine + 2 L-methionine + 2 oxidized [2Fe-2S]-[ferredoxin] [RHEA:22060]
  Cofactors: [4Fe-4S] cluster, [2Fe-2S] cluster
  Evidence for the pathway: by sequence model
